EAF2 (ELL associated factor 2)
Signalling relations curated in SPIKE. Organism: Homo sapiens.

- Upstream: CREB1 activates (+) EAF2 by transcription regulation. CREB1 TF target genes [Sherman 2010, PMID 20864035]
- Interacts with: TFPT (Y2H) [PMID 17395368]